Signaling by alpha-MSH mediated by MC5R receptor via G-alpha-s (activatory)_Exocrine gland function (Human)
GO-CAM causal activity model. Organism: Homo sapiens.

Steps, upstream to downstream:
1. receptor ligand activity, enabled by POMC [PMID 8396929]
   input: MC5R [PMID 8396929]
   occurs in: extracellular region [PMID 8396929]
   part of: adenylate cyclase-activating G protein-coupled receptor signaling pathway (part of positive regulation of exocytosis) [GO_REF:0000024]
   directly positively regulates (+) step 2 (MC5R melanocyte-stimulating hormone receptor activity) [PMID 8463333]
2. melanocyte-stimulating hormone receptor activity, enabled by MC5R [PMID 37524700]
   input: GNAS [PMID 37524700]
   occurs in: plasma membrane [PMID 37524700]
   part of: adenylate cyclase-activating G protein-coupled receptor signaling pathway (part of positive regulation of exocytosis (part of temperature homeostasis)) [PMID 37524700]
   directly positively regulates (+) step 3 (GNAS G protein activity) [PMID 8463333]
3. G protein activity, enabled by GNAS [PMID 17110384]
   occurs in: cytoplasmic side of plasma membrane [PMID 12135370]
   part of: adenylate cyclase-activating G protein-coupled receptor signaling pathway [PMID 17110384]
   directly positively regulates (+) step 4 (ADCY6 adenylate cyclase activity) [PMID 17110384]
4. adenylate cyclase activity, enabled by ADCY6 [PMID 17916776, PMID 23842570]
   output: 3',5'-cyclic AMP [PMID 17916776, PMID 23842570]
   part of: adenylate cyclase-activating G protein-coupled receptor signaling pathway [PMID 17110384]

Gene products: ADCY6, GNAS, MC5R, POMC